Reaction: (11Z, 13Z)-icosa-11,13-dienoate (MNXM40789) + NADPH (MNXM738702) = NADP(+) (MNXM5) + isopimara-7,15-dienal (MNXM734844) + H2O (WATER)
Not balanced or not checked.

The same reaction in each source database:
- ModelSEED: H2O + NADP + 4 H+ + Isopimaradienal = NADPH + 11Z, 13Z-eicosadienoate

Names: aldehyde dehydrogenase [NAD(P)+]; ALDEHYDE-DEHYDROGENASE-NADORNOP+-RXN.c.metaexp.CPD-8728_CPD-9792_NADP_NADPH; ALDH; aldehyde:NAD(P)+ oxidoreductase; aldehyde dehydrogenase [NAD(P)(+)]
EC numbers: 1.2.1.5 (aldehyde dehydrogenase [NAD(P)(+)])
Source identifiers: ModelSEED rxn36633
MetaNetX MNXR181943
